Organism: Mycobacterium tuberculosis (strain ATCC 25618 / H37Rv)

Sub-pathway: GDP-D-glycero-alpha-D-manno-heptose from D-glycero-alpha-D-manno-heptose 7-phosphate
Step 1 of 3: D-glycero-alpha-D-manno-heptose 7-phosphate kinase, gene hddA (Rv0115), UniProt O53637, EC 2.7.1.168
  D-glycero-alpha-D-manno-heptose 7-phosphate + ATP = D-glycero-alpha-D-manno-heptose 1,7-bisphosphate + ADP + H(+) [RHEA:27570]
  Evidence for the pathway: by similarity
Step 2 of 3: D-glycero-alpha-D-manno-heptose-1,7-bisphosphate 7-phosphatase, gene gmhB (Rv0114), UniProt P9WMV3, EC 3.1.3.83
  D-glycero-alpha-D-manno-heptose 1,7-bisphosphate + H2O = D-glycero-alpha-D-manno-heptose 1-phosphate + phosphate [RHEA:28522]
  Cofactors: Mg(2+), Zn(2+)
  Location: Cytoplasm

Pathway: GDP-D-glycero-alpha-D-manno-heptose biosynthesis (nucleotide-sugar biosynthesis) in Mycobacterium tuberculosis (strain ATCC 25618 / H37Rv).
